Zftraf1 (MGI:MGI:1859320)
GO-CAM causal activity model. Organism: Mus musculus.

Annotated activities:
- Zftraf1 has no recorded biological process [no data found: GO_REF:0000015]
- Zftraf1 has protein binding; input Lgals3 [physical interaction: PMID 10745073]
Other statements:
- Zftraf1 (located in cytoplasm) [direct assay: PMID 10745073]
- Zftraf1 (located in nuclear envelope) [direct assay: PMID 10745073]